Caption: Proposed biosynthetic pathway of strictosidine 11, the universal intermediate in the monoterpene indole alkaloid biosynthesis []. G8H, geraniol 8-hydroxylase; SLS, secologanin synthase; STR, strictosidine synthase.
Paper: Evaluation of Biosynthetic Pathway and Engineered Biosynthesis of Alkaloids. Shinji Kishimoto, et al. Molecules. 2016 Aug;21(8):1078. PMC6274189, F9
Pathway figure: Proposed biosynthetic pathway of strictosidine 11, the universal intermediate in the monoterpene indole alkaloid biosynthesis []
